Reaction: NADPH + IDH1 + 2,6-Bis-((1H-imidazol-1-yl)methyl)-4-(2,4,4-trimethylpentan-2-yl)-phenol <-> Enzyme-Ligand-Inhibitor complex (SABIO-RK)
MetaNetX Reaction: MNXR172955